Organism: Sinorhizobium medicae (strain WSM419) (Ensifer medicae)

Sub-pathway: isopentenyl diphosphate from 1-deoxy-D-xylulose 5-phosphate
Step 1 of 6: 1-deoxy-D-xylulose 5-phosphate reductoisomerase, gene dxr (Smed_2879), UniProt A6UDH9, EC 1.1.1.267
  1-deoxy-D-xylulose 5-phosphate + NADPH + H(+) => 2-C-methyl-D-erythritol 4-phosphate + NADP(+) [RHEA:13717]
  Cofactors: Mg(2+), Mn(2+)
  Evidence for the pathway: by sequence model
Step 2 of 6: Bifunctional enzyme IspD/IspF, gene ispDF (Smed_1087), UniProt A6U8F8, EC 2.7.7.60, 4.6.1.12
  2-C-methyl-D-erythritol 4-phosphate + CTP + H(+) = 4-CDP-2-C-methyl-D-erythritol + diphosphate [RHEA:13429]
  4-CDP-2-C-methyl-D-erythritol 2-phosphate = 2-C-methyl-D-erythritol 2,4-cyclic diphosphate + CMP [RHEA:23864]
  Cofactors: a divalent metal cation
  Function: Bifunctional enzyme that catalyzes the formation of 4-diphosphocytidyl-2-C-methyl-D-erythritol from CTP and 2-C-methyl-D-erythritol 4-phosphate (MEP) (IspD), and catalyzes the conversion of 4-diphosphocytidyl-2-C-methyl-D-erythritol 2-phosphate (CDP-ME2P) to 2-C-methyl-D-erythritol 2,4-cyclodiphosphate (ME-CPP) with a corresponding release of cytidine 5-monophosphate (CMP) (IspF).
  Evidence for the pathway: by sequence model
Step 3 of 6: 4-diphosphocytidyl-2-C-methyl-D-erythritol kinase, gene ispE (Smed_0456), UniProt A6U6N3, EC 2.7.1.148
  4-CDP-2-C-methyl-D-erythritol + ATP = 4-CDP-2-C-methyl-D-erythritol 2-phosphate + ADP + H(+) [RHEA:18437]
  Evidence for the pathway: by sequence model
Step 4 of 6: Bifunctional enzyme IspD/IspF, gene ispDF (Smed_1087), UniProt A6U8F8, EC 2.7.7.60, 4.6.1.12
  2-C-methyl-D-erythritol 4-phosphate + CTP + H(+) = 4-CDP-2-C-methyl-D-erythritol + diphosphate [RHEA:13429]
  4-CDP-2-C-methyl-D-erythritol 2-phosphate = 2-C-methyl-D-erythritol 2,4-cyclic diphosphate + CMP [RHEA:23864]
  Cofactors: a divalent metal cation
  Evidence for the pathway: by sequence model
Step 5 of 6: 4-hydroxy-3-methylbut-2-en-1-yl diphosphate synthase (flavodoxin), gene ispG (Smed_3133), UniProt A6UE79, EC 1.17.7.3
  (2E)-4-hydroxy-3-methylbut-2-enyl diphosphate + oxidized [flavodoxin] + H2O + 2 H(+) = 2-C-methyl-D-erythritol 2,4-cyclic diphosphate + reduced [flavodoxin] [RHEA:43604]
  Cofactors: [4Fe-4S] cluster
  Evidence for the pathway: by sequence model

Pathway: isopentenyl diphosphate biosynthesis via DXP pathway (isoprenoid biosynthesis) in Sinorhizobium medicae (strain WSM419) (Ensifer medicae).
